A human signalling or metabolic network element (an asterisk marks a variant)

## Definition
LacCer -- B3GNT5 >> B4GALT1/2/3/4 -> nLc4Cer -- FUT1*H -> TypeIIH // ABO*O

## Steps
1) LacCer (Lactosylceramide) is converted or moved to nLc4Cer (Paragloboside) by B3GNT5, then B4GALT1/2/3/4 (B4GALT1, B4GALT2, B4GALT3, B4GALT4).
2) nLc4Cer is converted or moved to TypeIIH (IV2Fuc-nLc4Cer) by FUT1*H (FUT1*).
3) The allele ABO*O (ABO*) does not act on TypeIIH.

## Variants
  2523v1 (FUT1*H)  FUT1 H allele
  28v3 (ABO*O)  ABO O allele

## Metabolites
  Lactosylceramide (G00092)
  Paragloboside (nLc4Cer) (G00050)
  IV2Fuc-nLc4Cer (G00055)

## Genes
  B3GNT5; UDP-GlcNAc:betaGal beta-1,3-N-acetylglucosaminyltransferase 5 (GeneID 84002)
  B4GALT1; beta-1,4-galactosyltransferase 1 (GeneID 2683)
  B4GALT2; beta-1,4-galactosyltransferase 2 (GeneID 8704)
  B4GALT3; beta-1,4-galactosyltransferase 3 (GeneID 8703)
  B4GALT4; beta-1,4-galactosyltransferase 4 (GeneID 8702)
  FUT1; fucosyltransferase 1 (H blood group) (GeneID 2523)
  ABO; ABO, alpha 1-3-N-acetylgalactosaminyltransferase and alpha 1-3-galactosyltransferase (GeneID 28)

Name of this network: Blood group H (O) antigen type 2 biosynthesis
KEGG network element N01666, Homo sapiens
Type: Reference

## Network maps
  Blood group carbohydrate antigen biosynthesis (nt06035)

## Pathways
  Glycosphingolipid biosynthesis - lacto and neolacto series (hsa00601)

## References
  Jajosky RP et al. ABO blood group antigens and differential glycan expression: Perspective on the evolution of common human enzyme deficiencies. iScience 26:105798 (2023) doi:10.1016/j.isci.2022.105798
  Hosoi E. Biological and clinical aspects of ABO blood group system. J Med Invest 55:174-82 (2008) doi:10.2152/jmi.55.174
